PRMT5 in DNA damage response in prostate cancer
PRMT5: A putative oncogene and therapeutic target in prostate cancer. Elena Beketova, et al. Cancer Gene Ther. ;29(3-4):264-276. PMC8514585, F2

(A) PRMT5 can regulate cell cycle progression via methylation of p53 or (C) epigenetic activation of Wee1 transcription. (B) PRMT5 activates AR expression which can promote both HR and NHEJ. (C) PRMT5 functions as a master epigenetic regulator for a number of DSBs repair genes promoting both HR and NHEJ. (D) PRMT5 to regulate DSB repair pathway choice and promote HR through symmetrically demethylating RUVBL1 or through modulating splicing of Tip60.

Text mining of the figure suggests these Homo sapiens genes: PRMT5, WEE1, AR, RUVBL1, RAD51, RAD51AP1, RAD51D, BRCA1, BRCA2, NHEJ1, XRCC4
Text mining of the figure suggests these Mus musculus genes: Prmt5, Wee1, Ar, Ruvbl1, wam, Rad51, Rad51ap1, Rad51d, Brca1, Brca2, Nhej1, Xrcc4
